CAV1
Organism: Homo sapiens
Protein name: Caveolin-1

Receptors in cell-cell communication lists:
- APP (Amyloid-beta precursor protein): listed by Cellinker (via LIANA); most lists have ligand and receptor the other way round
- DPP4 (Dipeptidyl peptidase 4): listed by Cellinker (via LIANA)
- EPHA2 (Ephrin type-A receptor 2): listed by Cellinker (via LIANA)
- PDGFRB (Platelet-derived growth factor receptor beta): listed by Cellinker (via LIANA)